Organism: Escherichia coli K-12 MG1655
General function: plasma membrane

## Gene Ontology
Function: integral component of membrane; plasma membrane

Protein: TVP38/TMEM64 family membrane protein YdjX (ydjX, b1750, UniProt P76219)